MNXR187050: reaction in the MetaNetX namespace

Reaction: psilocybin + H2O = psilocin + phosphate
Mass and charge balanced.
EC numbers: 3.1.3

The same reaction in each source database:
- MetaCyc RXN-19126: psilocybin + H2O => psilocin + phosphate
- ModelSEED rxn46752: H2O + Psilocybin = Phosphate + Psilocin
